MNXR155931: DM lca24g(c)

Reaction: Lithocholic acid-24glucuronide, CDCA-24G (MNXM1093267) [side 1] = Lithocholic acid-24glucuronide, CDCA-24G (MNXM1093267) [side 2]
Mass and charge balanced. Transport between compartments.
Compounds:
- Lithocholic acid-24glucuronide, CDCA-24G (MNXM1093267; biggM:lca24g)

The same reaction in each source database:
- BiGG DM_lca24g_c (DM lca24g(c)): Lithocholic acid-24glucuronide, CDCA-24G [model boundary] = Lithocholic acid-24glucuronide, CDCA-24G [cytosol]
- BiGG EX_lca24g_e (EX lca24g(e)): Lithocholic acid-24glucuronide, CDCA-24G [model boundary] = Lithocholic acid-24glucuronide, CDCA-24G [extracellular]
- BiGG LCA24Gtr (Glucuronidated Compound Transport (LCA-24G)): Lithocholic acid-24glucuronide, CDCA-24G [endoplasmic reticulum] = Lithocholic acid-24glucuronide, CDCA-24G [cytosol]
